ROOT_STELE
Arabidopsis thaliana, PlantGSEA

PO:0020124 root stele

Collection: other

Genes (48):
ABCB19, ABCB27, AGL12, AGL21, ALMT1, ARAD1, AT4G28140, AT4G28890, ATHB-15, AUX1, bZIP5, bZIP6, CEG, CLE16, CLE3, CLE5, COW1, CPC, D6PK, DAG1, FRD3, GG1, HAK5, HKT1, IAA14,
IDD14, KCO1, MGP, NAP, NDT1, NRAMP3, PERK14, PHB, PTR1, QQT1, REV, RHD1, RPL16A, SHR, SIP2, SKOR, SULTR2;1, TMO6, TMT2, UGE3, UPS2, WAV2, XTH20
